13-Dihydrodaunorubicin
KEGG compound C12430

[Properties]
* Formula: C27H31NO10
* Exact mass: 529.1948
* Mol weight: 529.53

[Reactions]
* 13-Deoxydaunorubicin + NADPH + H+ + Oxygen <=> 13-Dihydrodaunorubicin + NADP+ + H2O (R06688, EC 1.14.13.181)
* 13-Dihydrodaunorubicin + NADPH + H+ + Oxygen <=> Daunorubicin + NADP+ + 2 H2O (R06689, EC 1.14.13.181)

[Pathways]
* Biosynthesis of type II polyketide products (map01057)
* Biosynthesis of secondary metabolites (map01110)

[Classification]
* Lipids > PK  Polyketides > PK13 Aromatic polyketides > PK1305 Anthracyclinones

[Comment]
* intermediate of daunorubicin synthesis (see)
* The configuration of 13-hydroxyl group is unknown.
* The name "13-dihydrodaunorubicin" usually means (13S)-13-Dihydrodaunorubicin.

[Cross-references]
* PubChem: 582820
* ChEBI: 31059
* LIPIDMAPS: LMPK13050004
* J-GLOBAL: J86.140E
